De novo sphingomyelin synthesis (Human) CerS4
Organism: Homo sapiens
Type: Gene Ontology causal activity model
Gene products: CERS4, CERT1, DEGS1, KDSR, SGMS1, SPTLC1, SPTLC2, SPTSSA

Activities:
1. serine C-palmitoyltransferase activity, enabled by serine palmitoyltransferase complex (made of SPTLC1, SPTLC2, SPTSSA) [direct assay: PMID 19416851]
   palmitoyl-CoA(4-) (located in cytoplasmic side of endoplasmic reticulum membrane) + L-serine zwitterion (located in cytosol (part of cytoplasmic side of endoplasmic reticulum membrane)) => 3-dehydrosphinganinium(1+) (located in cytoplasmic side of endoplasmic reticulum membrane) [PMID 19416851]
   occurs in: cytoplasmic side of endoplasmic reticulum membrane [PMID 19416851]
   part of: ceramide biosynthetic process (part of sphingomyelin biosynthetic process) [PMID 19416851]
2. 3-dehydrosphinganine reductase activity, enabled by KDSR [direct assay: PMID 36170811]
   3-dehydrosphinganinium(1+) (located in cytoplasmic side of endoplasmic reticulum membrane) => sphinganine(1+) (located in cytoplasmic side of endoplasmic reticulum membrane)
   occurs in: cytoplasmic side of endoplasmic reticulum membrane [PMID 19416851]
   part of: ceramide biosynthetic process (part of sphingomyelin biosynthetic process) [PMID 1317856]
3. sphingosine N-acyltransferase activity, enabled by CERS4 [direct assay: PMID 29632068]
   fatty acyl-CoA(4-) (located in cytoplasmic side of endoplasmic reticulum membrane) + sphinganine(1+) (located in cytoplasmic side of endoplasmic reticulum membrane) => N-acylsphinganine (located in cytoplasmic side of endoplasmic reticulum membrane) [PMID 29632068]
   occurs in: cytoplasmic side of endoplasmic reticulum membrane [PMID 1317856]
   part of: ceramide biosynthetic process (part of sphingomyelin biosynthetic process) [PMID 36170811]
4. sphingolipid delta-4 desaturase activity, enabled by DEGS1 [mutant phenotype: PMID 30620338]
   N-acylsphinganine (located in cytoplasmic side of endoplasmic reticulum membrane) => N-acylsphingosine (located in cytoplasmic side of endoplasmic reticulum membrane) [PMID 30620338]
   occurs in: cytoplasmic side of endoplasmic reticulum membrane [PMID 1317856]
   part of: ceramide biosynthetic process (part of sphingomyelin biosynthetic process) [PMID 1317856]
5. sphingomyelin synthase activity, enabled by SGMS1 [direct assay: PMID 30242129]
   N-acylsphingosine (located in cytoplasmic side of trans-Golgi network membrane) + 1,2-diacyl-sn-glycero-3-phosphocholine (located in trans-Golgi network membrane) => sphingomyelin 18:1 (located in lumenal side of trans-Golgi network membrane) + 1,2-diacyl-sn-glycerol (located in cytoplasmic side of Golgi membrane) [PMID 30242129]
   occurs in: Golgi trans cisterna membrane [PMID 30242129]
   part of: sphingomyelin biosynthetic process (part of regulation of glucosylceramide biosynthetic process) [PMID 30242129]
6. ceramide transfer activity, enabled by CERT1 [direct assay: PMID 15596449]
   N-acylsphingosine (located in cytoplasmic side of endoplasmic reticulum membrane) => N-acylsphingosine (located in cytoplasmic side of trans-Golgi network membrane) [PMID 15596449]
   occurs in: endoplasmic reticulum-trans-Golgi network membrane contact site [PMID 39106189]
   part of: sphingomyelin biosynthetic process [PMID 39106189]